Reactions of a pathway with the enzymes measured for them (part 5 of 7)
719. L-Tyrosine <-> CO2 + Tyramine
   tyrosine decarboxylase (EC 4.1.1.25): Arabidopsis thaliana ELI5 (Q8RY79); Enterococcus faecalis tyrDC (P0DTQ4), tdc (Q838D6); Enterococcus faecium tdc (A0A481NV25); Periplaneta americana
   cofactors: Pyridoxal phosphate
720. NAD+ + H2O + L-Tyrosine <-> NADH + H+ + NH3 + 3-(4-Hydroxyphenyl)pyruvate
   phenylalanine dehydrogenase (EC 1.4.1.20): Bacillus badius pdh (Q59224); Lysinibacillus sphaericus pdh (P23307)
721. 2 L-Tyrosine + O2 <-> 2 L-Dopa
   monophenol monooxygenase (EC 1.14.18.1): Agaricus bisporus
   inhibitors (-): beta-Thujaplicin
722. L-Phenylalanine <-> NH3 + trans-Cinnamate
   phenylalanine ammonia-lyase (EC 4.3.1.24): Anabaena variabilis; Arabidopsis thaliana PAL1 (P35510), PAL2 (P45724), PAL3 (P45725), PAL4 (Q9SS45); Bambusa oldhamii PAL2 (C0LL35), PAL1 (Q6ST23); Brassica juncea; Fagopyrum esculentum; Glycine max PAL1 (P27991); Gossypium hirsutum G8FRB7; Ipomoea batatas; Nicotiana tabacum LOC107769293 (C6ZIA5), TPA1 (P25872), PALA (P35513), P45733; Nostoc punctiforme Npun_R2068 (B2J528); Petroselinum crispum PAL1 (P24481), PAL3 (P45729); Rhodobacter sphaeroides hutH (Q3IWB0); Rhodotorula glutinis PAL (Q2VMT1); Sinapis alba; Solanum lycopersicum; Solanum tuberosum; Zea mays PAL1 (Q8VXG7)
   phenylalanine/tyrosine ammonia-lyase (EC 4.3.1.25): Zea mays PAL1 (Q8VXG7)
   tyrosine ammonia-lyase (EC 4.3.1.23): Rhodobacter capsulatus; Rhodobacter sphaeroides hutH (Q3IWB0)
   inhibitors (-): (R)-(+)-1-Amino-3',4'-dichlorobenzylphosphonic acid; (R)-1-Amino-2-(4-fluorophenyl)ethylphosphonic acid; 1-Amino-(4-methylnaphthalen-1-yl)methylphosphonic acid; 1-Amino-(naphthalen-2-yl)methylphosphonic acid; 1-Amino-2'-methylbenzylphosphonic acid; 1-Amino-3',4'-dimethylbenzylphosphonic acid; 1-Amino-3'-bromobenzylphosphonic acid; 1-Amino-3'-chlorobenzylphosphonic acid; 1-Amino-3'-nitro-4'-methylbenzylphosphonic acid; 1-Amino-3-phenylpropylphosphonic acid; 1-Amino-4'-ethylbenzylphosphonic acid; 1-Amino-4'-fluorobenzylphosphonic acid; 1-Amino-4-chloro-3-nitrobenzylphosphonic acid; 1-Methyl-2-aminoindane-2-phosphonic acid; 1-Naphthylglycine; 2-Amino-4'-fluorophenylacetic acid; 2-Amino-4-bromoindane-2-phosphonic acid; 2-Amino-4-hydroxyindane-2-phosphonic acid; 2-Aminoindan-2-carboxylic acid; 2-Aminoindane-2-phosphonic acid; 2-Aminomethyl-3-phenyl-propanoic acid; 2-Aminooxyacetic acid; 2-Hydroxycinnamate; 2-Mercaptoethanol; 3-Hydroxycinnamate; 3-Phenylpropiolic acid; 4-Coumarate; Benzoate; Caffeate; Cinnamic acid; Coumarilic acid; D-2-Aminooxy-3-phenylpropanoic acid; D-Phenylalanine; DL-2-Hydroxyphenylalanine; DL-beta-Phenylserine; Glycine; L-2-Aminooxy-3-phenylpropanoic acid; L-Phenyllactate; NH4+; O-Methyl hydroxylamine; Phenylpropanoate; alpha-Methyl-m-tyrosine; trans-trans-Sorbic acid
723. NAD+ + H2O + L-Phenylalanine <-> NADH + H+ + NH3 + Phenylpyruvate
   phenylalanine dehydrogenase (EC 1.4.1.20): Bacillus badius pdh (Q59224); Lysinibacillus sphaericus pdh (P23307); Thermoactinomyces intermedius pdh (P22823)
724. Reduced ferredoxin + 15,16-Dihydrobiliverdin <-> Oxidized ferredoxin + (3Z)-Phycoerythrobilin
725. H2O + Chlorophyll a <-> Phytol + Chlorophyllide a
   chlorophyllase (EC 3.1.1.14): Citrus sinensis; Triticum aestivum
726. NAD+ + Coenzyme A + 2-Oxoadipate <-> NADH + H+ + CO2 + Glutaryl-CoA
   dihydrolipoyl dehydrogenase (EC 1.2.4.2 2.3.1.61 1.8.1.4): Azotobacter vinelandii P18925, sucA (P20707), sucB (P20708)
727. NAD+ + H2O + Acetaldehyde <-> NADH + H+ + Acetate
   aldehyde dehydrogenase (NAD+) (EC 1.2.1.3): Bos taurus ALDH2 (P20000); Capra hircus; Equus caballus ALDH2 (P12762); Homo sapiens ALDH1A1 (P00352), ALDH2 (P05091), ADH1A (P07327), ALDH9A1 (P49189); Mus musculus; Rattus norvegicus Aldh1a7 (P13601), Aldh1a1 (P51647)
   aldehyde dehydrogenase [NAD(P)+] (EC 1.2.1.5): Homo sapiens ALDH3A1 (P30838); Rattus norvegicus Aldh3a1 (P11883); Saccharomyces cerevisiae
   long-chain-aldehyde dehydrogenase (EC 1.2.1.48): Homo sapiens
   succinate-semialdehyde dehydrogenase (NAD+) (EC 1.2.1.24): Homo sapiens ALDH5A1 (P51649)
   With NAD(+) or NADP(+) as acceptor (EC 1.2.1): Rattus norvegicus Q7M053
   aminobutyraldehyde dehydrogenase (EC 1.2.1.19): Escherichia coli patD (P77674)
   retinal dehydrogenase (EC 1.2.1.36): Homo sapiens ALDH1A1 (P00352)
   L-aminoadipate-semialdehyde dehydrogenase (EC 1.2.1.31): Ctenopharyngodon idella aldh7a1 (P84463)
   enzyme (EC ): Saccharomyces cerevisiae
   fluoroacetaldehyde dehydrogenase (EC 1.2.1.69): Streptomyces cattleya SCAT_0945 (F8JX40)
   L-glutamate gamma-semialdehyde dehydrogenase (EC 1.2.1.88): Homo sapiens
   inhibitors (-): 3-Benzyl-7,8-diacetoxy-2-methylchromone; 3-Phenyl-7-hydroxyflavone; 4'-Isopropylisoflavone; 7-Chloro-4A,5,6,7,8,8A-hexahydro-4-methyl-3-phenylcoumarin; 7-Hydroxy-4-phenylcoumarin; 7-Methyl-4-phenyl-3,4-dihydrocoumarin; ADPribose; Acacetin; Chloral hydrate; Daidzin; Disulfiram; Flavone; Genistein 7-O-beta-D-glucoside; Ononin; Prunetin; S-Methyl-N,N-diethylthiocarbamate sulfoxide; thio-NAD+
728. H2O + NADP+ + Acetaldehyde <-> H+ + NADPH + Acetate
   aldehyde dehydrogenase [NAD(P)+] (EC 1.2.1.5): Homo sapiens; Saccharomyces cerevisiae ALD5 (P40047), ALD4 (P46367)
   aldehyde dehydrogenase (NAD+) (EC 1.2.1.3): Equus caballus ALDH2 (P12762)
   aminobutyraldehyde dehydrogenase (EC 1.2.1.19): Escherichia coli patD (P77674)
   aldehyde dehydrogenase (NADP+) (EC 1.2.1.4): Arthrobacter nicotinovorans aldh (Q8GAK7); Escherichia coli aldB (P37685); Rattus norvegicus; Saccharomyces cerevisiae ALD6 (P54115)
   2,5-dioxovalerate dehydrogenase (EC 1.2.1.26): Acinetobacter baylyi ACIAD0131 (Q6FFQ0)
   phenylacetaldehyde dehydrogenase (EC 1.2.1.39): Aromatoleum aromaticum ebA4954 (Q5P171)
   L-glutamate gamma-semialdehyde dehydrogenase (EC 1.2.1.88): Homo sapiens
   activators (+): Mg2+
729. 2-Succinylbenzoyl-CoA <-> H2O + 1,4-Dihydroxy-2-naphthoyl-CoA
730. Gibberellin A36 <-> CO2 + Gibberellin A4
731. Gibberellin A9 <-> Gibberellin A20
732. Gibberellin A9 <-> 2,3-Dehydro-gibberellin A9
733. NADP+ + Tropine <-> H+ + NADPH + Tropinone
   tropinone reductase I (EC 1.1.1.206): Cochlearia officinalis TR (A7DY56); Datura stramonium TR1 (P50162)
734. (3-Indolyl)-glycerol phosphate <-> D-Glyceraldehyde 3-phosphate + Indole
   tryptophan synthase (EC 4.2.1.20): Escherichia coli trpA (P0A877), trpB (P0A879); Thermotoga maritima
   indole-3-glycerol-phosphate lyase (EC 4.1.2.8): Zea mays BX1 (P42390)
735. H2O + Crotonoyl-CoA <-> 3-Hydroxybutanoyl-CoA
   3-hydroxyoctanoyl-[acyl-carrier-protein] dehydratase (EC 4.2.1.59): Homo sapiens FASN (P49327)
   enoyl-CoA hydratase (EC 4.2.1.17): Bos taurus ECHS1 (Q58DM8); Homo sapiens ECHS1 (P30084), CDYL (Q9Y232); Mycobacterium tuberculosis htdZ (P9WNP3)
   crotonobetainyl-CoA hydratase (EC 4.2.1.149): Escherichia coli caiD (P31551)
   short-chain-enoyl-CoA hydratase (EC 4.2.1.150): Clostridium acetobutylicum crt (P52046)
736. H+ + NADPH + Crotonoyl-CoA <-> NADP+ + Butanoyl-CoA
   enoyl-[acyl-carrier-protein] reductase (NADPH, B-specific) (EC 1.3.1.10): Homo sapiens FASN (P49327)
   trans-2-enoyl-CoA reductase (NADPH) (EC 1.3.1.38): Rattus norvegicus
   trans-2-enoyl-CoA reductase (NAD+) (EC 1.3.1.44): Euglena gracilis TER (Q5EU90)
   enoyl-[acyl-carrier-protein] reductase (NADPH) (EC 1.3.1.104): Homo sapiens MECR (Q9BV79)
   inhibitors (-): trans-Hex-2-enoyl-CoA
737. H+ + NADPH + O2 + Daidzein <-> H2O + NADP+ + 2'-Hydroxydaidzein
738. Rhodomycin D <-> 10-Carboxy-13-deoxycarminomycin
739. Tetracenomycin F1 <-> Tetracenomycin D3
740. H+ + NADPH + O2 + 5-O-beta-D-Mycaminosyltylactone <-> H2O + NADP+ + 5-O-beta-D-Mycaminosyltylonolide
741. dTDPglucose <-> H2O + dTDP-4-dehydro-6-deoxy-D-glucose
   dTDP-glucose 4,6-dehydratase (EC 4.2.1.46): Saccharopolyspora erythraea; Salmonella typhimurium rfbB (P26391)
   cofactors: NAD+
742. dTDPglucose <-> H2O + 4,6-Dideoxy-4-oxo-dTDP-D-glucose
743. dTDP-D-glucose <-> H2O + 4,6-Dideoxy-4-oxo-dTDP-D-glucose
744. dTDP-D-glucose <-> H2O + dTDP-4-dehydro-6-deoxy-D-glucose
   dTDP-glucose 4,6-dehydratase (EC 4.2.1.46): Aneurinibacillus thermoaerophilus rmlB (Q93F85); Escherichia coli rfbB (P55293)
745. Glycerate 3-phosphate + NAD+ <-> NADH + H+ + 3-Phosphohydroxypyruvate
   phosphoglycerate dehydrogenase (EC 1.1.1.95): Escherichia coli serA (P0A9T0); Homo sapiens
   inhibitors (-): Serine
746. NAD+ + Reduced FMN <-> NADH + H+ + Riboflavin-5-phosphate
   FMN reductase [NAD(P)H] (EC 1.5.1.39): Bacillus subtilis nfrA2 (P94424); Paracoccus denitrificans ferA (P84468)
   With NAD(+) or NADP(+) as acceptor (EC 1.5.1): Escherichia coli hpaC (Q57501); Thermus thermophilus
   With NADH or NADPH as one donor, and incorporation of one atom of oxygen (EC 1.14.13): Pseudomonas sp. O50215
   flavin reductase (NADPH) (EC 1.5.1.30): Bacillus subtilis azr (O07529)
   phenol 2-monooxygenase (EC 1.14.13.7): Bacillus thermoglucosidasius pheA2 (Q9LAG2)
   flavin reductase (NADH) (EC 1.5.1.36): Acinetobacter baylyi tgnA (Q6F9F5)
747. 4-(1-D-Ribitylamino)-5-amino-2,6-dihydroxypyrimidine + 3,4-Dihydroxy-2-butanone 4-phosphate <-> Phosphate + 2 H2O + 6,7-Dimethyl-8-(1-D-ribityl)lumazine
   6,7-dimethyl-8-ribityllumazine synthase (EC 2.5.1.78): Aquifex aeolicus ribH (O66529); Escherichia coli ribE (P61714); Methanocaldococcus jannaschii ribH (Q57751); Saccharomyces cerevisiae RIB4 (P50861); Schizosaccharomyces pombe rib4 (Q9UUB1)
   inhibitors (-): Riboflavin
748. Acetone cyanohydrin <-> Acetone + Cyanide
   (S)-hydroxynitrile lyase (EC 4.1.2.47): Hevea brasiliensis; Manihot esculenta HNL (P52705)
749. 5-(5-Phospho-D-ribosylaminoformimino)-1-(5-phosphoribosyl)-imidazole-4-carboxamide <-> N-(5'-Phospho-D-1'-ribulosylformimino)-5-amino-1-(5''-phospho-D-ribosyl)-4-imidazolecarboxamide
   1-(5-phosphoribosyl)-5-[(5-phosphoribosylamino)methylideneamino]imidazole-4-carboxamide isomerase (EC 5.3.1.16): Escherichia coli hisA (P10371); Streptomyces coelicolor priA (P16250); Thermotoga maritima hisA (Q9X0C7)
750. Loganate <-> 10-Deoxygeniposidic acid
751. H+ + NADPH + O2 + Loganate <-> 2 H2O + NADP+ + Secologanate
752. 2 O2 + 5,8,13,13a-Tetrahydrocolumbamine <-> 2 H2O2 + Columbamine
753. Mandelonitrile <-> Benzaldehyde + Cyanide
   (R)-mandelonitrile lyase (EC 4.1.2.10): Arabidopsis thaliana HNL (Q9LFT6); Eriobotrya japonica B7VF77; Manihot esculenta HNL (P52705); Prunus ilicifolia subsp. lyonii; Prunus pedunculata; Prunus serotina MDL5 (O82435), MDL4 (O82784)
   (S)-hydroxynitrile lyase (EC 4.1.2.47): Baliospermum montanum bmhnl (D1MX73); Hevea brasiliensis HNL (P52704); Manihot esculenta HNL (P52705)
   hydroxymandelonitrile lyase (EC 4.1.2.11): Nicotiana tabacum SABP2 (Q6RYA0)
   inhibitors (-): FeCl3
   cofactors: FAD
754. L-Dopa <-> CO2 + Dopamine
   aromatic-L-amino-acid decarboxylase (EC 4.1.1.28): Homo sapiens DDC (P20711); Periplaneta americana; Rattus norvegicus Ddc (P14173); Sus scrofa DDC (P80041)
   histidine decarboxylase (EC 4.1.1.22): Homo sapiens HDC (P19113)
   tyrosine decarboxylase (EC 4.1.1.25): Enterococcus faecalis tyrDC (P0DTQ4), tdc (Q838D6); Enterococcus faecium tdc (A0A481NV25)
   inhibitors (-): (S)-alpha-Fluoromethyltyrosine; Carbidopa
   cofactors: Pyridoxal phosphate
755. CO2 + 4-Methyl-2-oxopentanoate <-> 3-Carboxy-4-methyl-2-oxopentanoate
756. 5-Deoxodihydrokalafungin <-> Dihydrokalafungin
757. H+ + NADPH + O2 + Narbomycin <-> H2O + NADP+ + Pikromycin
758. NAD+ + L-Histidinol <-> NADH + H+ + L-Histidinal
759. D-Ribose 5-phosphate <-> D-Ribulose 5-phosphate
   glucose-6-phosphate isomerase (EC 5.3.1.9): Lactobacillus casei
   ribose-5-phosphate isomerase (EC 5.3.1.6): Escherichia coli rpiA (P0A7Z0), rpiB (P37351); Mycobacterium tuberculosis rpiB (P9WKD7); Saccharomyces cerevisiae RKI1 (Q12189); Spinacia oleracea Q8RU73
   activators (+): Ethylamine
   inhibitors (-): 3-Phospho-D-glycerate; 4-Phospho-D-erythronate; Arabinose 5-phosphate; D-5-Phosphoribonic acid; D-Allose 6-phosphate; D-Arabinose 5-phosphate; D-Erythronic acid; D-Erythrose 4-phosphate; D-Psicose 6-phosphate; D-Xylulose 5-phosphate; Erythrose-4-phosphate; Fructose 6-phosphate; Malonate; Phosphate
760. D-Ribose 5-phosphate + Aminofructose 6-phosphate <-> D-Sedoheptulose 7-phosphate + Iminoerythrose 4-phosphate
761. ATP + D-Ribose 5-phosphate <-> AMP + 5-Phospho-alpha-D-ribose 1-diphosphate
   ribose-phosphate diphosphokinase (EC 2.7.6.1): Bacillus subtilis prs (P14193); Escherichia coli prs (P0A717); Homo sapiens PRPS1 (P60891); Methanocaldococcus jannaschii prs (Q58761); Mycobacterium tuberculosis prs (P9WKE3); Rattus norvegicus Prpsap2 (O08618), Prps2 (P09330), Prps1 (P60892), Prpsap1 (Q63468); Salmonella typhimurium prs (P0A1V6); Spinacia oleracea PRS4 (Q9XGA1)
   activators (+): Mg2+; Phosphate
   inhibitors (-): ADP; Ca2+; GDP; alpha,beta-Methylene ATP
   cofactors: Mg2+; Mn2+; Phosphate
762. Glucose 6-phosphate <-> D-Fructose 6-phosphate
   glucose-6-phosphate isomerase (EC 5.3.1.9): Mus musculus Gpi (P06745); Ustilago maydis
763. H2O + Glucose 6-phosphate <-> Phosphate + D-Glucose
764. H2O + Glucose 6-phosphate <-> Phosphate + Glucose
   sugar-phosphatase (EC 3.1.3.23): Lactococcus lactis subsp. lactis
   N-acylneuraminate-9-phosphatase (EC 3.1.3.29): Homo sapiens NANP (Q8TBE9)
   glucose-6-phosphatase (EC 3.1.3.9): Mustela vison; Streptococcus bovis
   inositol-phosphate phosphatase (EC 3.1.3.25): Lilium longiflorum
   alkaline phosphatase (EC 3.1.3.1): Homo sapiens ALPI (P09923)
   5-amino-6-(5-phospho-D-ribitylamino)uracil phosphatase (EC 3.1.3.104): Bacillus subtilis ycsE (P42962)
   acid phosphatase (EC 3.1.3.2): Escherichia coli; Ipomoea batatas PAP1 (Q9SE00)
   Phosphoric monoester hydrolases (EC 3.1.3): Mus musculus
   activators (+): HPr S46A; HPr S46D; Mg2+
   cofactors: Fe3+; Mg2+; Mn2+
765. H+ + NADPH + O2 + 6-Oxocineole <-> H2O + NADP+ + 1,6,6-Trimethyl-2,7-dioxabicyclo[3.2.2]nonan-3-one
766. H2O + Acyl-CoA + Isopenicillin N <-> Coenzyme A + Penicillin + L-2-Aminoadipate
767. Isopenicillin N <-> Penicillin N
768. ATP + 1-Amino-1-deoxy-scyllo-inositol <-> ADP + 1-Amino-1-deoxy-scyllo-inositol 4-phosphate
769. H2O + L-Asparagine <-> L-Aspartate + NH3
   asparaginase (EC 3.5.1.1): Arabidopsis thaliana At3g16150 (Q8GXG1); Escherichia coli ansB (P00805); Mycobacterium tuberculosis ansA (P9WPX5); Nostoc sp. all3922 (Q8YQB1); Saccharomyces cerevisiae ASP3-1 (P0CZ17); Solanum lycopersicum LOC101245157 (A0A3Q7H1V9); Synechocystis sp. sll0422 (P74383)
   glutamin-(asparagin-)ase (EC 3.5.1.38): Acinetobacter glutaminasificans ansB (P10172)
   N4-(beta-N-acetylglucosaminyl)-L-asparaginase (EC 3.5.1.26): Elizabethkingia meningoseptica; Homo sapiens AGA (P20933)
   beta-aspartyl-peptidase (EC 3.4.19.5): Arabidopsis thaliana At5g08100 (P50287); Escherichia coli iaaA (P37595); Lupinus luteus Q9ZSD6
   cofactors: K+
770. L-Asparagine <-> H2O + 3-Cyano-L-alanine
   3-cyanoalanine hydratase (EC 4.2.1.65): Lupinus angustifolius NIT4B (Q3LRV4), NIT4A (Q5QGZ8)
771. ATP + 2-(Formamido)-N1-(5'-phosphoribosyl)acetamidine <-> ADP + Phosphate + Aminoimidazole ribotide
   phosphoribosylformylglycinamidine cyclo-ligase (EC 6.3.3.1): Escherichia coli purM (P08178)
   cofactors: K+; Mg2+
772. 2-Amino-4,5-dihydroxy-6-one-heptanoate-7-phosphate <-> Phosphate + 2 H2O + 3-Amino-4-hydroxybenzoic acid
   Amine-lyases (EC 4.3.3): Streptomyces griseus griH (A0JC76)
   cofactors: Mn2+
773. L-Threonine <-> Glycine + Acetaldehyde
   low-specificity L-threonine aldolase (EC 4.1.2.48): Arabidopsis thaliana THA2 (Q9FPH3); Saccharomyces cerevisiae GLY1 (P37303)
   glycine hydroxymethyltransferase (EC 2.1.2.1): Plasmodium vivax A5K8L9
   cofactors: Pyridoxal phosphate
774. L-Threonine <-> NH3 + 2-Oxobutyrate
   L-serine ammonia-lyase (EC 4.3.1.17): Rattus norvegicus Sds (P09367)
   threonine ammonia-lyase (EC 4.3.1.19): Arabidopsis thaliana OMR1 (Q9ZSS6); Bacillus subtilis ilvA (P37946); Escherichia coli tdcB (P0AGF6); Homo sapiens SDS (P20132), SDSL (Q96GA7); Salmonella typhimurium tdcB (P11954)
   activators (+): AMP; CMP; K+; Reduced glutathione; Valine
   inhibitors (-): Isoleucine
   cofactors: Pyridoxal phosphate
775. H2O + L-Cystathionine <-> L-Cysteine + NH3 + 2-Oxobutyrate
   cystathionine gamma-lyase (EC 4.4.1.1): Bacillus subtilis mccB (O05394); Homo sapiens CTH (P32929); Mus musculus Cth (Q8VCN5)
   inhibitors (-): Aminoethoxyvinylglycine; beta,beta,beta-Trifluoroalanine
   cofactors: Pyridoxal phosphate
776. H2O + L-Cystathionine <-> Pyruvate + NH3 + L-Homocysteine
   dimethylpropiothetin dethiomethylase (EC 4.4.1.3): Arabidopsis thaliana At3g57050 (P53780); Bacillus sp.; Escherichia coli metB (P00935); Lactobacillus delbrueckii subsp. bulgaricus patC (Q8KVU4); Streptococcus anginosus lcd (Q8L0M8); Streptococcus gordonii lcd (Q8G9F6); Streptococcus mutans; Streptococcus oralis lcd (Q8G9F7); Streptococcus salivarius lcd (Q8G9F8); Streptococcus sobrinus lcd (Q8G9F5); Synechocystis sp. Q9ZHG9
   cysteine-S-conjugate beta-lyase (EC 4.4.1.13): Pelagibacter ubique metC (Q4FME3); Thermotoga maritima aar (Q9X0Z7); Wolbachia pipientis aar (Q73GL9)
   inhibitors (-): Aminoethoxyvinylglycine; Iodoacetamide; N-Ethylmaleimide
   cofactors: Pyridoxal phosphate
777. Phosphatidylserine <-> CO2 + Phosphatidylethanolamine
   phosphatidylserine decarboxylase (EC 4.1.1.65): Bos taurus PISD (Q58DH2)
778. H2O + 1,2-Diacyl-sn-glycerol 3-phosphate <-> Phosphate + 1,2-Diacyl-sn-glycerol
779. Coenzyme A + 1,2-Diacyl-sn-glycerol 3-phosphate <-> Acyl-CoA + 1-Acyl-sn-glycerol 3-phosphate
780. ATP + 1,2-Diacyl-sn-glycerol <-> ADP + 1,2-Diacyl-sn-glycerol 3-phosphate
   diacylglycerol kinase (EC 2.7.1.107): Drosophila melanogaster rdgA (Q09103); Sus scrofa DGKA (P20192)
   activators (+): 3alpha,12alpha-Dihydroxy-5beta-cholanate; Dioleoylphosphatidylcholine
   inhibitors (-): Phosphatidylinositol
   cofactors: Mg2+
781. ATP + N-Acetyl-L-glutamate <-> ADP + N-Acetyl-L-glutamyl 5-phosphate
   acetylglutamate kinase (EC 2.7.2.8): Arabidopsis thaliana NAGK (Q9SCL7), GLB1 (Q9ZST4); Escherichia coli argB (P0A6C8); Pisum sativum
   activators (+): 2-Oxoglutarate
   inhibitors (-): Arginine
782. ATP + L-2-Aminoadipate <-> Diphosphate + L-2-Aminoadipate adenylate
   L-2-aminoadipate reductase (EC 1.2.1.95): Saccharomyces cerevisiae LYS2 (P07702)
783. H2O + O2 + Cadaverine <-> NH3 + H2O2 + 5-Aminopentanal
   primary-amine oxidase (EC 1.4.3.21): Hyoscyamus niger; Nicotiana tabacum MPO1 (A4GZ88); Pisum sativum Q43077
   diamine oxidase (EC 1.4.3.22): Lathyrus cicera; Sus scrofa AOC1 (Q9TRC7)
784. Clavaminic acid <-> Clavulanate-9-aldehyde
785. Phosphate + NADP+ + L-Glutamate 5-semialdehyde <-> H+ + NADPH + L-Glutamyl 5-phosphate
   glutamate-5-semialdehyde dehydrogenase (EC 1.2.1.41): Pseudomonas aeruginosa
786. L-Glutamate 5-semialdehyde <-> H2O + (S)-1-Pyrroline-5-carboxylate
787. Gibberellin A51 <-> Gibberellin A51-catabolite
788. Gibberellin A4 <-> Gibberellin A1
789. Gibberellin A4 <-> Gibberellin A7
790. H+ + NADPH + O2 + Kaempferol <-> H2O + NADP+ + Quercetin
791. Gibberellin A19 <-> CO2 + Gibberellin A20
   With 2-oxoglutarate as one donor, and incorporation of one atom of oxygen into each donor (EC 1.14.11): Triticum aestivum GA20ox1D (O04705)
792. 5-O-(1-Carboxyvinyl)-3-phosphoshikimate <-> Phosphate + Chorismate
   chorismate synthase (EC 4.2.3.5): Neurospora crassa aro-2 (Q12640)
   cofactors: NADPH; Riboflavin-5-phosphate
793. H+ + NADPH + O2 + Taxa-4(20),11(12)-dien-5alpha-ol <-> H2O + NADP+ + Taxa-4(20),11(12)-dien-5alpha,13alpha-diol
794. D-Glucose 6-phosphate <-> Phosphate + 2-Deoxy-L-scyllo-inosose
   2-deoxy-scyllo-inosose synthase (EC 4.2.3.124): Bacillus circulans btrC (Q9S5E2)
   inhibitors (-): D-Glucose 6-homophosphonate; D-Glucose 6-phosphonate
   cofactors: Co2+; NAD+
795. H2O + D-Glucose 6-phosphate <-> Phosphate + D-Glucose
   glucose-6-phosphatase (EC 3.1.3.9): Cavia porcellus Q8K3T9; Homo sapiens G6PC1 (P35575), G6PC3 (Q9BUM1); Rattus norvegicus G6pc1 (P43428)
   inositol-phosphate phosphatase (EC 3.1.3.25): Homo sapiens IMPA1 (P29218)
   acid phosphatase (EC 3.1.3.2): Lactococcus lactis subsp. lactis; Lupinus luteus
   inhibitors (-): Vanadate
   cofactors: Mg2+
796. D-Glucose 6-phosphate <-> D-Fructose 6-phosphate
   glucose-6-phosphate isomerase (EC 5.3.1.9): Aeropyrum pernix pgi/pmi (Q9YE01); Archaeoglobus fulgidus; Aspergillus niger pgiA (Q874Q4); Bacillus caldotenax; Bos taurus GPI (Q3ZBD7); Conger conger; Daphnia magna; Entamoeba histolytica C4M7X4; Escherichia coli pgi (P0A6T1); Fundulus heteroclitus; Geobacillus stearothermophilus pgi1 (P13375), pgi2 (P13376); Homo sapiens GPI (P06744); Ictalurus punctatus; Lactobacillus casei; Lactococcus lactis subsp. lactis; Methanocaldococcus jannaschii pgi (Q59000); Methanosarcina mazei; Mus musculus Gpi (P06745); Mycobacterium tuberculosis pgi (A5U0Y6), pgi (P9WN69); Oryctolagus cuniculus GPI (Q9N1E2); Pisum sativum; Plasmodium falciparum GGI.R1 (P18240); Pyrobaculum aerophilum pgi/pmi (Q8ZWV0); Pyrococcus furiosus pgiA (P83194); Rattus norvegicus Gpi (Q6P6V0); Rhizobium meliloti pgiA1 (Q92MQ8); Saccharomyces cerevisiae PGI1 (P12709); Salmonella typhimurium; Spinacia oleracea; Thermococcus litoralis; Thermoplasma acidophilum Ta1419 (Q9HIC2); Trypanosoma brucei PGI (P13377); Trypanosoma cruzi; Ustilago maydis
   activators (+): Mg2+
   inhibitors (-): 1-Deoxy-D-fructose 6-phosphate; 2-Deoxy-2-fluoro-D-glucose 6-phosphate; 2-Deoxy-D-arabino-hexose 6-phosphate; 4-Phospho-D-erythronate; 5-Phospho-D-arabinonohydroxamic acid; 5-Phosphoarabinonate; 6-Phospho-D-gluconate; 6-Phosphogluconate; ADP; AMP; ATP; Arsenate; D-Arabinose 5-phosphate; D-Erythritol 4-phosphate; D-Erythrose 4-phosphate; D-Fructose 2,6-bisphosphate; D-Glucosamine 6-phosphate; D-Sorbitol 6-phosphate; Dimethylglyoxal; Erythrose-4-phosphate; Ethylenediaminetetraacetic acid; Glycerate 3-phosphate; Melarsen oxide; Phenylglyoxal; Phosphate; Phosphoenolpyruvate; Pyridoxal phosphate; Ribose 5-phosphate; Ribulose 5-phosphate; Sorbitol 6-phosphate; Suramin
   cofactors: Fe2+; Mn2+; Ni2+; Zn2+
797. H+ + Dialdehyde <-> H2O + 4,21-Dehydrocorynantheine aldehyde
798. ATP + Formate + 1-(5'-Phosphoribosyl)-5-amino-4-imidazolecarboxamide <-> ADP + Phosphate + 1-(5'-Phosphoribosyl)-5-formamido-4-imidazolecarboxamide
799. meso-2,6-Diaminoheptanedioate <-> L-Lysine + CO2
   diaminopimelate decarboxylase (EC 4.1.1.20): Escherichia coli lysA (P00861); Methanocaldococcus jannaschii lysA (Q58497); Staphylococcus aureus lysA (Q5HG20); Vibrio vulnificus A0A3Q0L347
   inhibitors (-): 1,6-Diaminohexane; 1,7-Diaminoheptane; Adipate; Azelaic acid; Cadaverine; Hexanoate
   cofactors: Pyridoxal phosphate
800. H2O + NADP+ + meso-2,6-Diaminoheptanedioate <-> H+ + NADPH + NH3 + L-2-Amino-6-oxoheptanedioate
801. H+ + NADPH + O2 + Loganin <-> 2 H2O + NADP+ + Secologanin
802. Feruloyl-CoA <-> 5-Hydroxyferuloyl-CoA
803. H2O + Feruloyl-CoA <-> 4-Hydroxy-3-methoxyphenyl-beta-hydroxypropionyl-CoA
804. dTDP-D-desosamine + L-Oleandrosyl-oleandolide <-> dTDP + Oleandomycin
805. NADP+ + Sinapyl alcohol <-> H+ + NADPH + Sinapoyl aldehyde
   cinnamyl-alcohol dehydrogenase (EC 1.1.1.195): Arabidopsis thaliana CAD8 (Q02972); Oryza sativa CAD2 (Q6ZHS4); Populus tremuloides Q94G59
   cofactors: Zn2+
806. Aklanonic acid methyl ester <-> Aklaviketone
807. NAD+ + H2O + Coniferaldehyde <-> NADH + H+ + Ferulate
808. NADP+ + Coenzyme A + Coniferaldehyde <-> H+ + NADPH + Feruloyl-CoA
   cinnamoyl-CoA reductase (EC 1.2.1.44): Arabidopsis thaliana CCR1 (Q9S9N9), CCR2 (Q9SAH9)
   inhibitors (-): 3,4-Dimethoxycinnamoyl-N-acetylcysteamine ethoxy phosphine oxide; 4-Coumaroyl-N-acetylcysteamine ethoxy phosphine oxide; 4-Methoxycinnamoyl-N-acetylcysteamine ethoxy phosphine oxide; Feruloyl-N-acetylcysteamine ethoxy phosphine oxide; Sinapoyl-N-acetylcysteamine ethoxy phosphine oxide
809. H2O + NADP+ + Coniferaldehyde <-> H+ + NADPH + Ferulate
810. H+ + NADPH + O2 + Coniferaldehyde <-> H2O + NADP+ + 5-Hydroxyconiferaldehyde
811. NADP+ + Coenzyme A + Sinapoyl aldehyde <-> H+ + NADPH + Sinapoyl-CoA
   cinnamoyl-CoA reductase (EC 1.2.1.44): Arabidopsis thaliana CCR1 (Q9S9N9), CCR2 (Q9SAH9)
   inhibitors (-): 3,4-Dimethoxycinnamoyl-N-acetylcysteamine ethoxy phosphine oxide; 4-Coumaroyl-N-acetylcysteamine ethoxy phosphine oxide; 4-Methoxycinnamoyl-N-acetylcysteamine ethoxy phosphine oxide; Sinapoyl-N-acetylcysteamine ethoxy phosphine oxide
812. H2O + N-Acetylpuromycin <-> Acetate + Puromycin
813. H+ + NADPH + O2 + Magnesium protoporphyrin monomethyl ester <-> H2O + NADP+ + 13(1)-Hydroxy-magnesium-protoporphyrin IX 13-monomethyl ester
814. O2 + (S)-Reticuline <-> H2O2 + (S)-Scoulerine
815. N-Acetyl-O-demethylpuromycin-5'-phosphate <-> N-Acetyl-O-demethylpuromycin
816. H2O + Phosphatidylcholine <-> Choline phosphate + 1,2-Diacyl-sn-glycerol
   phospholipase C (EC 3.1.4.3): Bacillus cereus plc (P09598)
817. H2O + Phosphatidylcholine <-> Choline + 1,2-Diacyl-sn-glycerol 3-phosphate
   phospholipase D (EC 3.1.4.4): Bos taurus
818. H+ + NADPH + O2 + Formononetin <-> H2O + NADP+ + 2'-Hydroxyformononetin
   isoflavone 2'-hydroxylase (EC 1.14.14.90): Medicago truncatula CYP81E7 (Q6WNR0)
819. H+ + NADPH + O2 + Formononetin <-> H2O + NADP+ + Calycosin
   isoflavone 3'-hydroxylase (EC 1.14.14.88): Medicago truncatula CYP81E9 (Q6WNQ9)
820. NADP+ + Coniferyl alcohol <-> H+ + NADPH + Coniferaldehyde
   cinnamyl-alcohol dehydrogenase (EC 1.1.1.195): Arabidopsis thaliana CAD7 (Q02971); Oryza sativa CAD2 (Q6ZHS4); Populus tremuloides Q94G59
   alcohol dehydrogenase (NADP+) (EC 1.1.1.2): Mycobacterium bovis adhC (P0A4X1)
   cofactors: Zn2+
821. H+ + NADPH + O2 + Coniferyl alcohol <-> H2O + NADP+ + 5-Hydroxyconiferyl alcohol
822. NAD+ + Precorrin 2 <-> NADH + H+ + Sirohydrochlorin
823. 2-Phospho-4-(cytidine 5'-diphospho)-2-C-methyl-D-erythritol <-> CMP + 2-C-Methyl-D-erythritol 2,4-cyclodiphosphate
   2-C-methyl-D-erythritol 2,4-cyclodiphosphate synthase (EC 4.6.1.12): Arabidopsis thaliana ISPF (Q9CAK8); Escherichia coli ispF (P62617); Mycobacterium tuberculosis ispF (P9WKG5); Plasmodium falciparum IspF (P62369)
   inhibitors (-): (2Z)-2-(3,5-Dibromo-4-hydroxybenzylidene)-5,7-dimethyl-3-oxo-2,3-dihydro-5H-[1,3]thiazolo[3,2-a]pyrimidine-6-carboxylic acid; (2Z)-2-(3,5-Dibromo-4-hydroxybenzylidene)-7-methyl-3-oxo-5-(2-thienyl)-2,3-dihydro-5H-[1,3]thiazolo[3,2-a]pyrimidine-6-carboxylic acid; (R)-Ethyl-(2Z)-5-(1-benzofuran-2-yl)-2-(3,5-dibromo-4-hydroxybenzylidene)-7-methyl-3-oxo-2,3-dihydro-5H-[1,3]thiazolo[3,2-a]pyrimidine-6-carboxylate; (S)-Ethyl-(2Z)-5-(1-benzofuran-2-yl)-2-(3,5-dibromo-4-hydroxybenzylidene)-7-methyl-3-oxo-2,3-dihydro-5H-[1,3]thiazolo[3,2-a]pyrimidine-6-carboxylate; Benzyl (2Z)-2-(3,5-dibromo-4-hydroxybenzylidene)-7-methyl-3-oxo-5-(2-thienyl)-2,3-dihydro-5H-[1,3]thiazolo[3,2-a]pyrimidine-6-carboxylate; Ethyl (2Z)-2-(3,5-dibromo-4-hydroxybenzylidene)-7-methyl-3-oxo-5-(2-thienyl)-2,3-dihydro-5H-[1,3]thiazolo[3,2-a]pyrimidine-6-carboxylate; Ethyl (2Z)-2-(3,5-difluoro-4-hydroxybenzylidene)-7-methyl-3-oxo-5-(2-thienyl)-2,3-dihydro-5H-[1,3]thiazolo[3,2-a]pyrimidine-6-carboxylate; Ethyl (2Z)-2-(3-bromo-4-hydroxybenzylidene)-7-methyl-3-oxo-5-(2-thienyl)-2,3-dihydro-5H-[1,3]thiazolo[3,2-a]pyrimidine-6-carboxylate; Ethyl-(2Z)-2-(3,5-dibromo-4-hydroxybenzylidene)-5-(4-methoxyphenyl)-7-methyl-3-oxo-2,3-dihydro-5H-[1,3]thiazolo[3,2-a]pyrimidine-6-carboxylate; Ethyl-(2Z)-5-(1-benzofuran-2-yl)-2-(3,5-dibromo-4-hydroxybenzylidene)-7-methyl-3-oxo-2,3-dihydro-5H-[1,3]thiazolo[3,2-a]pyrimidine-6-carboxylate; Ethyl-(2Z)-5-(1-benzofuran-2-yl)-2-(3,5-dichloro-4-hydroxybenzylidene)-7-methyl-3-oxo-2,3-dihydro-5H-[1,3]thiazolo[3,2-a]pyrimidine-6-carboxylate
824. 16-Epivellosimine <-> Vellosimine
825. dTDP-L-4-oxovancosamine <-> dTDP-L-vancosamine
826. Auraviketone <-> Auramycinone
827. (S)-2-Aceto-2-hydroxybutanoate <-> (R)-3-Hydroxy-3-methyl-2-oxopentanoate
828. Chorismate <-> Prephenate
   chorismate mutase (EC 5.4.99.5): Arabidopsis thaliana; Bacillus subtilis aroH (P19080); Escherichia coli pheA (P0A9J8); Methanocaldococcus jannaschii aroQ (Q57696); Mycobacterium tuberculosis Rv1885c (P9WIB9), Rv0948c (P9WIC1); Pseudomonas aeruginosa pchB (Q51507), pheA (Q9HZ67); Solanum tuberosum; Ustilago maydis CMU1 (A0A0D1DWQ2), KWL1 (A0A1D6GNR3); Yersinia pestis pheA2 (Q7CHH5)
   activators (+): Tryptophan
   inhibitors (-): L-Phenylalanine; Phenylalanine; Prephenate; Tyrosine; ZmKWL1; endo-Oxabicyclic diacid
829. Chorismate <-> Isochorismate
   isochorismate synthase (EC 5.4.4.2): Arabidopsis thaliana; Catharanthus roseus Q9ZPC0; Escherichia coli entC (P0AEJ2), menF (P38051)
   activators (+): 2-Mercaptoethanol
   inhibitors (-): N-Ethylmaleimide
   cofactors: Mg2+
830. NH3 + Chorismate <-> Pyruvate + H2O + Anthranilate
   anthranilate synthase (EC 4.1.3.27): Arabidopsis thaliana ASA1 (P32068); Catharanthus roseus asa (Q9AW95); Saccharomyces cerevisiae TRP2 (P00899), TRP3 (P00937); Zea mays
   cofactors: Mg2+
831. 3 H+ + 3 NADPH + 3 O2 + Lanosterol <-> 4 H2O + 3 NADP+ + Formate + 4,4-Dimethyl-5alpha-cholesta-8,14,24-trien-3beta-ol
   sterol 14alpha-demethylase (EC 1.14.14.154): Candida albicans ERG11 (P10613); Rattus norvegicus Cyp51a1 (Q64654)
   inhibitors (-): Fluconazole; Itraconazole; Ketoconazole
832. 2 H2O + 3-Cyano-L-alanine <-> L-Aspartate + NH3
   cyanoalanine nitrilase (EC 3.5.5.4): Lupinus angustifolius NIT4B (Q3LRV4), NIT4A (Q5QGZ8)
833. Hydrogen sulfide + O-Acetyl-L-serine <-> L-Cysteine + Acetate
   cysteine synthase (EC 2.5.1.47): Aeropyrum pernix cysO (Q9YBL2); Arabidopsis thaliana DES1 (F4K5T2); Bacillus subtilis mccA (O05393), cysK (P37887); Caenorhabditis elegans cysl-3 (O01592), cysl-2 (O45679), cysl-1 (Q93244); Escherichia coli cysK (P0ABK5), cysK (P0ABK6), cysM (P16703); Leucaena leucocephala Cy-OAS-TL (W5S3I4); Salmonella typhimurium cysK (P0A1E3), cysM (P29848); Schizosaccharomyces pombe cys11 (O59701); Spinacia oleracea CYSK (P32260), Q00834, CYSC (Q43153); Thermus thermophilus TTHA0347 (Q5SLE6)
   inhibitors (-): Thiocyanate
   cofactors: Pyridoxal phosphate; Pyrodoxal 5'-phosphate
834. O-Acetyl-L-serine + Sulfide <-> L-Cysteine + Acetate
   cystathionine beta-synthase (EC 4.2.1.22): Trypanosoma cruzi CBS5 (Q9BH24), CBS6 (Q9BKB2)
   cysteine synthase (EC 2.5.1.47): Aeropyrum pernix; Arabidopsis thaliana OASA1 (P47998), CYSD1 (Q9S6Z7), CYSC1 (Q9S757), CYSD2 (Q9SXS7); Escherichia coli cysM (P16703); Mimosa pudica; Solanum tuberosum PCAS-1 (Q76MX2), PCS-2-1 (Q9FS26), PCS-1 (Q9FS27), PCAS-2 (Q9FS29); Spinacia oleracea CYSK (P32260), Q00834, SAT1 (Q42588), CYSC (Q43153)
   cofactors: Pyridoxal phosphate
835. Geranylgeranyl diphosphate <-> ent-Copalyl diphosphate
836. Geranylgeranyl diphosphate <-> syn-Copalyl diphosphate
837. Geranylgeranyl diphosphate <-> Diphosphate + Taxa-4(5),11(12)-diene
   taxadiene synthase (EC 4.2.3.17): Taxus brevifolia TDC1 (Q41594)
838. Geranylgeranyl diphosphate <-> Diphosphate + Casbene
839. Geranylgeranyl diphosphate <-> Copalyl diphosphate
840. Geranylgeranyl diphosphate <-> Cembrene
841. Dimethylallyl diphosphate <-> Diphosphate + Isoprene
   isoprene synthase (EC 4.2.3.27): Pueraria montana
842. L-Tryptophan + Dimethylallyl diphosphate <-> Diphosphate + 4-(3-Methylbut-2-enyl)-L-tryptophan
   4-dimethylallyltryptophan synthase (EC 2.5.1.34): Aspergillus fumigatus dmaW (Q50EL0); Claviceps fusiformis dmaW (Q12594); Claviceps purpurea dmaW (Q12594)
   activators (+): Ca2+; Mg2+
843. ATP + Dimethylallyl diphosphate <-> Diphosphate + N6-(delta2-Isopentenyl)-adenosine 5'-triphosphate
   adenylate dimethylallyltransferase (ADP/ATP-dependent) (EC 2.5.1.112): Arabidopsis thaliana IPT4 (Q9SB60)
   adenylate dimethylallyltransferase (EC 2.5.1.27): Humulus lupulus
   cofactors: Mg2+
844. AMP + Dimethylallyl diphosphate <-> Diphosphate + N6-(delta2-Isopentenyl)-adenosine 5'-monophosphate
   adenylate dimethylallyltransferase (EC 2.5.1.27): Arabidopsis thaliana IPT1 (Q94ID3); Humulus lupulus AIPT (Q5GHF7)
845. trans,trans-Farnesyl diphosphate <-> Diphosphate + Aristolochene
   aristolochene synthase (EC 4.2.3.9): Aspergillus terreus Ari1 (Q9UR08); Penicillium roqueforti prx2 (Q03471)
   cofactors: Mg2+
846. trans,trans-Farnesyl diphosphate <-> Diphosphate + (+)-delta-Cadinene
847. trans,trans-Farnesyl diphosphate <-> Diphosphate + Vetispiradiene
848. trans,trans-Farnesyl diphosphate <-> Diphosphate + Pentalenene
849. H2O + trans,trans-Farnesyl diphosphate <-> Diphosphate + (1E,4S,5E,7R)-Germacra-1(10),5-dien-11-ol
   germacradienol synthase (EC 4.2.3.22): Streptomyces coelicolor
850. Heme O <-> Heme A
851. Vindoline + Catharanthine <-> 3',4'-Anhydrovinblastine
852. H+ + NADPH + O2 + Taxa-4(20),11(12)-dien-5alpha-yl acetate <-> H2O + NADP+ + Taxa-4(20),11(12)-dien-5alpha-acetoxy-10beta-ol
853. H+ + NADPH + O2 + Vinorine <-> H2O + NADP+ + Vomilenine
854. H2O + Raucaffricine <-> D-Glucose + Vomilenine
855. (1,4-alpha-D-Glucosyl)n <-> 1-alpha-D-{(1,4)-alpha-D-Glucosyl}(n-1)-alpha-D-glucopyranoside
856. (1,4-alpha-D-Glucosyl)n + ADP alpha-D-glucoside <-> ADP + (1,4-alpha-D-Glucosyl)n
   starch synthase (EC 2.4.1.21): Zea mays Ss1 (O49064)
   activators (+): Citrate
857. trans-beta-D-Glucosyl-2-hydroxycinnamate <-> cis-beta-D-Glucosyl-2-hydroxycinnamate
858. H2O + Trehalose 6-phosphate <-> Phosphate + alpha,alpha-Trehalose
   trehalose-phosphatase (EC 3.1.3.12): Saccharomyces cerevisiae TPS2 (P31688), TPS1 (Q00764)
   cofactors: Mg2+
859. UDP-3-ketoglucose <-> UDP-kanosamine
860. H2O + 4-Hydroxycinnamyl alcohol 4-D-glucoside <-> D-Glucose + 4-Coumaryl alcohol
   beta-glucosidase (EC 3.2.1.21): Arabidopsis thaliana BGLU45 (O80689), BGLU46 (O80690)
861. H2O + Sucrose <-> D-Glucose + D-Fructose
   amylosucrase (EC 2.4.1.4): Deinococcus radiodurans; Neisseria polysaccharea ams (Q9ZEU2)
   beta-fructofuranosidase (EC 3.2.1.26): Acer pseudoplatanus; Arabidopsis thaliana CWINV1 (Q43866); Daucus carota Q9ZR47; Glycine max cwinv (Q7XA49); Pyrus pyrifolia PpAIV1 (B2NIA0), PpAIV2 (B2NIA1); Rumex dentatus; Saccharum officinarum; Solanum lycopersicum TIV1 (P29000); Solanum tuberosum; Streptococcus mutans scrB (P13522)
   inulosucrase (EC 2.4.1.9): Lactobacillus johnsonii inuJ (Q74K42)
   levansucrase (EC 2.4.1.10): Streptococcus salivarius ftf (Q55242)
   inhibitors (-): ATP; CTP; Ca2+; Cu2+; GTP; Magnesium chloride; Mercuric chloride; Mn2+; Pyridoxal phosphate; SDS; Tris chloride; Tromethamine; UTP; Urea; p-Chloromercuribenzoate
   cofactors: Ca2+
862. D-Glucose 1-phosphate <-> D-Glucose 6-phosphate
   phosphoglucomutase (EC 5.4.2.2): Arabidopsis thaliana PGMP (Q9SCY0); Pseudomonas aeruginosa algC (P26276); Saccharomyces cerevisiae PGM1 (P33401), PGM2 (P37012), PRM15 (Q03262); Zea mays
   beta-phosphoglucomutase (EC 5.4.2.6): Escherichia coli ycjU (P77366)
   phosphomannomutase (EC 5.4.2.8): Oryctolagus cuniculus
   activators (+): D-Glucose 1,6-bisphosphate; Glucose 1,6-bisphosphate; Mg2+; alpha-D-Glucose 1,6-bisphosphate
   inhibitors (-): Fructose 1,6-bisphosphate
   cofactors: Glucose 1,6-bisphosphate; Mg2+
863. ATP + D-Glucose 1-phosphate <-> Diphosphate + ADP alpha-D-glucoside
   glucose-1-phosphate adenylyltransferase (EC 2.7.7.27): Arabidopsis thaliana APS1 (P55228), ADG2 (P55229), APL2 (P55230), APL3 (P55231), At2g21590 (Q9SIK1); Solanum tuberosum
   activators (+): 1,4-Dithiothreitol; 2-Phospho-D-glycerate; D-Ribose 5-phosphate; Glycerate 3-phosphate; Phosphoenolpyruvate; alpha-Glycerol phosphate
   inhibitors (-): Phosphate
864. D-Glucose 1-phosphate <-> alpha-D-Glucose 6-phosphate
   phosphoglucomutase (EC 5.4.2.2): Rattus norvegicus Pgm1 (P38652); Saccharomyces cerevisiae
865. Amylose + ADP alpha-D-glucoside <-> ADP + Amylose
   starch synthase (EC 2.4.1.21): Zea mays Ss1 (O49064), dull1 (O64923)
   activators (+): Citrate
866. Amylose <-> Starch
867. Amylose <-> 1-alpha-D-{(1,4)-alpha-D-Glucosyl}(n-1)-alpha-D-glucopyranoside
868. H2O + Sucrose 6-phosphate <-> Phosphate + Sucrose
   sucrose-phosphate phosphatase (EC 3.1.3.24): Oryza sativa; Saccharum officinarum Q4FCW1; Spinacia oleracea
869. ATP + alpha-D-Glucose 1-phosphate <-> Diphosphate + ADP alpha-D-glucoside
   glucose-1-phosphate adenylyltransferase (EC 2.7.7.27): Hordeum vulgare P30524, P55238, P55239; Solanum lycopersicum agpL3 (P93230), AgpL1 (Q15I65), Q42882; Solanum tuberosum P23509, SH2 (P55241); Triticum aestivum AGP-L (P12299), AGP-S (P30523); Zea mays P23509, SH2 (P55241), LOC541902 (Q947C0)
   activators (+): Fructose 6-phosphate; Glucose 6-phosphate; Glyceraldehyde 3-phosphate; Glycerate 3-phosphate
   inhibitors (-): ADP; CrATP; Glycerate 3-phosphate; Phosphate
   cofactors: Mg2+
870. alpha-D-Glucose 1-phosphate <-> alpha-D-Glucose 6-phosphate
   phosphoglucomutase (EC 5.4.2.2): Bacillus cereus; Bacillus subtilis pgcA (P18159); Drosophila melanogaster Pgm1 (Q9VUY9); Homo sapiens PGM3 (O95394), PGM1 (P36871), PGM2 (Q96G03); Lactococcus lactis subsp. cremoris; Micrococcus luteus; Pseudomonas aeruginosa algC (P26276); Saccharomyces cerevisiae PRM15 (Q03262); Solanum tuberosum
   phosphomannomutase (EC 5.4.2.8): Homo sapiens PMM1 (Q92871)
   activators (+): Ethylenediaminetetraacetic acid; alpha-D-Glucose 1,6-bisphosphate
   inhibitors (-): 2,3-Bisphospho-D-glycerate; 2,3-Bisphosphoglycerate; D-Fructose 1,6-bisphosphate; GTP; Hg2+; UTP; alpha-D-Ribose 1-phosphate
   cofactors: D-Glucose 1,6-bisphosphate; Mg2+; alpha-D-Glucose 1,6-bisphosphate
871. NAD+ + Xanthoxin <-> NADH + H+ + Abscisic aldehyde
   xanthoxin dehydrogenase (EC 1.1.1.288): Arabidopsis thaliana ABA2 (Q9C826)
872. 9'-cis-Neoxanthin <-> 9-cis-Violaxanthin
873. O2 + 9'-cis-Neoxanthin <-> Xanthoxin + C25-Allenic-apo-aldehyde
874. ATP + Coenzyme A + 5-Hydroxyferulate <-> Diphosphate + AMP + 5-Hydroxyferuloyl-CoA
   4-coumarate---CoA ligase (EC 6.2.1.12): Petroselinum crispum
875. NADP+ + beta-D-Glucose 6-phosphate <-> H+ + NADPH + 6-Phospho-D-glucono-1,5-lactone
   glucose-6-phosphate dehydrogenase (EC 1.1.1.49): Saccharomyces cerevisiae ZWF1 (P11412)
876. beta-D-Glucose 6-phosphate <-> beta-D-Fructose 6-phosphate

Pathway: Biosynthesis of secondary metabolites (SABIO-RK).